Caption: Schematic diagram of the proposed bombykol biosynthetic pathway. Eight EST clones involved in bombykol biosynthesis are indicated in boxes. Gene products that have been characterized are indicated in black boxes. Potential sites of regulation are indicated by dashed lines.
Paper: Screening for the Genes Involved in Bombykol Biosynthesis: Identification and Functional Characterization of Bombyx mori Acyl Carrier Protein. Atsushi Ohnishi, et al. Front Endocrinol (Lausanne). 2011;2:92. PMC3355880, F8
Pathway figure: Schematic diagram of the proposed bombykol biosynthetic pathway
